Amino sugar and nucleotide sugar metabolism and Glycolysis / Gluconeogenesis and Pentose phosphate pathway and Starch and sucrose metabolism in Kluyveromyces lactis NRRL Y-1140
Subsystem of OptFlux repository model iOD907, a genome-scale metabolic model of Kluyveromyces lactis NRRL Y-1140. It holds 1 reaction and 1 gene.

1. R02740 C3 (alpha-D-Glucose6-phosphate<=>beta-D-Fructose6-phosphate) (01842), EC 5.3.1.9
   C00668_alpha-D-Glucose 6-phosphate_C6H13O9P ⇌ C05345_beta-D-Fructose 6-phosphate_C6H13O9P  (cytoplasmic)
   Genes: RAG2_KLLA0E23519g